RHEA:73835: geranylfarnesylglycerol-phosphate geranylfarnesyltransferase

Enzyme classification: EC 2.5.1.156, geranylfarnesylglycerol-phosphate geranylfarnesyltransferase
Equation: sn-3-(O-farnesylgeranyl)glycerol 1-phosphate + (2E,6E,10E,14E)-geranylfarnesyl diphosphate = 2,3-bis-O-(geranylfarnesyl)-sn-glycerol 1-phosphate + diphosphate
Left side:
- sn-3-(O-farnesylgeranyl)glycerol 1-phosphate [sn-3-(O-farnesylgeranyl)glycerol 1-phosphate(2−)]: CHEBI:193087; formula C28H47O6P, charge -2; SMILES CC(C)=CCC/C(C)=C/CC/C(C)=C/CC/C(C)=C/CC/C(C)=C/COC[C@H](O)COP(=O)([O-])[O-]
- (2E,6E,10E,14E)-geranylfarnesyl diphosphate [all-trans-pentaprenyl diphosphate(3−)]: CHEBI:57907; formula C25H41O7P2, charge -3; SMILES CC(C)=CCC/C(C)=C/CC/C(C)=C/CC/C(C)=C/CC/C(C)=C/COP(=O)([O-])OP(=O)([O-])[O-]
Right side:
- 2,3-bis-O-(geranylfarnesyl)-sn-glycerol 1-phosphate [2,3-bis-O-(geranylfarnesyl)-sn-glycerol 1-phosphate(2−)]: CHEBI:193088; formula C53H87O6P, charge -2; SMILES CC(C)=CCC/C(C)=C/CC/C(C)=C/CC/C(C)=C/CC/C(C)=C/COC[C@@H](COP(=O)([O-])[O-])OC/C=C(\C)CC/C=C(\C)CC/C=C(\C)CC/C=C(\C)CCC=C(C)C
- diphosphate [diphosphate(3−)]: CHEBI:33019; formula HO7P2, charge -3; SMILES O=P([O-])([O-])OP(=O)([O-])O
Reaction SMILES (left to right): CC(C)=CCC/C(C)=C/CC/C(C)=C/CC/C(C)=C/CC/C(C)=C/COC[C@H](O)COP(=O)([O-])[O-].CC(C)=CCC/C(C)=C/CC/C(C)=C/CC/C(C)=C/CC/C(C)=C/COP(=O)([O-])OP(=O)([O-])[O-]>>CC(C)=CCC/C(C)=C/CC/C(C)=C/CC/C(C)=C/CC/C(C)=C/COC[C@@H](COP(=O)([O-])[O-])OC/C=C(\C)CC/C=C(\C)CC/C=C(\C)CC/C=C(\C)CCC=C(C)C.O=P([O-])([O-])OP(=O)([O-])O
Status: approved, chemically balanced.
Cross-references: MetaCyc RXN-23120; KEGG R13007

Literature: PMID:29427665
